Pathway figure: Galiellalactone induces cell cycle arrest and apoptosis through the ATM/ATR pathway in prostate cancer cells
Paper: Galiellalactone induces cell cycle arrest and apoptosis through the ATM/ATR pathway in prostate cancer cells. Víctor García, et al. Oncotarget. 2016 Jan 26;7(4):4490-4506. PMC4826221, F9
Possible Homo sapiens genes, matched automatically to the figure's text: ATR, ATM, CDC25C, CDK1
Possible Mus musculus genes, matched automatically to the figure's text: Atr, Atm, Cdc25c, Cdk1

Caption: GL induces DNA damage and activation of pATM/ATR, which phosphorylates H2AX and CHK1 to induce cell cycle arrest at the G2/M phase by CDC25C inhibition. Activation of pATM/ATR also induces apoptosis through a CHK1-independent pathway.
